iE2348C_1286: Oxidative Phosphorylation
Organism: Escherichia coli O127:H6 str. E2348/69
49 reactions and 92 genes.

reaction | equation | compartment | EC | gene rule | PMID
ATPS4rpp: ATP synthase (four protons for one ATP) (periplasm) | ADP [cytosol] + 4 H+ [periplasm] + Phosphate [cytosol] <=> ATP [cytosol] + H2O [cytosol] + 3 H+ [cytosol] | several | 3.6.3.14 | ((E2348C_RS21685 and E2348C_RS21690 and E2348C_RS21695) and (atpC [E2348C_RS21660] and E2348C_RS21665 and E2348C_RS21670 and E2348C_RS21675 and E2348C_RS21680) and E2348C_RS21700) or ((E2348C_RS21685 and E2348C_RS21690 and E2348C_RS21695) and (atpC [E2348C_RS21660] and E2348C_RS21665 and E2348C_RS21670 and E2348C_RS21675 and E2348C_RS21680)) | -
CRNDCAL2: D-Carnitine-CoA Ligase | ATP + CoA + D-Carnitine => ADP + D-carnitinyl-CoA + Phosphate | cytosol | - | E2348C_RS00200 | -
CRNCAR: Carnitine-CoA racemase | L-Carnitinyl-CoA <=> D-carnitinyl-CoA | cytosol | 5.1.1 | E2348C_RS00195 | -
CRNBTCT: Gamma-butyrobetainyl-CoA: carnitine CoA transferase | Gamma-butyrobetainyl-CoA + L-Carnitine <=> L-Carnitinyl-CoA + Gamma-butyrobetaine | cytosol | 2.8.3.21 | E2348C_RS00205 | -
CRNCBCT: Crotonobetainyl-CoA: carnitine CoA transferase | L-Carnitine + Crotonobetainyl-CoA <=> L-Carnitinyl-CoA + Crotonobetaine | cytosol | 2.8.3.21 | E2348C_RS00205 | -
CRNCDH: Carnityl-CoA dehydratse | L-Carnitinyl-CoA <=> Crotonobetainyl-CoA + H2O | cytosol | 4.2.1.149 | E2348C_RS00195 | -
CTBTCAL2: Crotonobetaine-CoA Ligase | ATP + CoA + Crotonobetaine => ADP + Crotonobetainyl-CoA + Phosphate | cytosol | - | E2348C_RS00200 | -
CRNCAL2: Carnitine-CoA Ligase | ATP + CoA + L-Carnitine => ADP + L-Carnitinyl-CoA + Phosphate | cytosol | - | E2348C_RS00200 | -
CYTBO3_4pp: Cytochrome oxidase bo3 (ubiquinol-8: 4 protons) (periplasm) | 4 H+ [cytosol] + 0.5 O2 [cytosol] + Ubiquinol-8 [cytosol] => H2O [cytosol] + 4 H+ [periplasm] + Ubiquinone-8 [cytosol] | several | - | E2348C_RS01910 and E2348C_RS01915 and E2348C_RS01920 and E2348C_RS01925 | -
CYTBDpp: Cytochrome oxidase bd (ubiquinol-8: 2 protons) (periplasm) | 2 H+ [cytosol] + 0.5 O2 [cytosol] + Ubiquinol-8 [cytosol] => H2O [cytosol] + 2 H+ [periplasm] + Ubiquinone-8 [cytosol] | several | - | (E2348C_RS05120 and E2348C_RS05125) or (E2348C_RS03270 and E2348C_RS03275) | -
FDH4pp: Formate dehydrogenase (quinone-8) (periplasm) | Formate [periplasm] + 2 H+ [cytosol] + Ubiquinone-8 [cytosol] => CO2 [periplasm] + H+ [periplasm] + Ubiquinol-8 [cytosol] | several | - | (E2348C_RS22535 and E2348C_RS22540 and E2348C_RS08595) or (E2348C_RS08595 and E2348C_RS08600 and E2348C_RS08605) | -
GLCDpp: Glucose dehydrogenase (ubiquinone-8 as acceptor) (periplasm) | D-Glucose [periplasm] + H2O [periplasm] + Ubiquinone-8 [cytosol] => D-Gluconate [periplasm] + H+ [periplasm] + Ubiquinol-8 [cytosol] | several | - | E2348C_RS00655 or E2348C_RS04220 | -
G3PD5: Glycerol-3-phosphate dehydrogenase (ubiquinone-8) | Glycerol 3-phosphate + Ubiquinone-8 => Dihydroxyacetone phosphate + Ubiquinol-8 | cytosol | - | (E2348C_RS12785 and E2348C_RS12790 and E2348C_RS12795) or E2348C_RS19695 | -
HYD1pp: Hydrogenase (ubiquinone-8: 2 protons) (periplasm) | Hydrogen [cytosol] + 2 H+ [cytosol] + Ubiquinone-8 [cytosol] => 2 H+ [periplasm] + Ubiquinol-8 [cytosol] | several | - | (E2348C_RS05090 and E2348C_RS05095 and E2348C_RS05100) or (E2348C_RS17605 and E2348C_RS17610 and E2348C_RS17615 and E2348C_RS17620) or (E2348C_RS16015 and E2348C_RS16020 and hycE [E2348C_RS16025] and hycD [E2348C_RS16030] and E2348C_RS16035 and E2348C_RS16040) | -
L_LACD2: L-Lactate dehydrogenase (ubiquinone) | L-Lactate + Ubiquinone-8 => Pyruvate + Ubiquinol-8 | cytosol | 1.1.2.3 | lldD [E2348C_RS20680] or (E2348C_RS01410 and E2348C_RS01415 and E2348C_RS01420) | -
POX: Pyruvate oxidase | H2O + Pyruvate + Ubiquinone-8 => Acetate + CO2 + Ubiquinol-8 | cytosol | - | E2348C_RS04615 | -
LDH_D2: D-lactate dehydrogenase | D-Lactate + Ubiquinone-8 => Pyruvate + Ubiquinol-8 | cytosol | - | E2348C_RS12200 | -
NADH5: NADH dehydrogenase (ubiquinone-8 ) | H+ + NADH + Ubiquinone-8 => NAD+ + Ubiquinol-8 | cytosol | - | E2348C_RS06400 | -
NADH16pp: NADH dehydrogenase (ubiquinone-8 & 3 protons) (periplasm) | 4 H+ [cytosol] + NADH [cytosol] + Ubiquinone-8 [cytosol] => 3 H+ [periplasm] + NAD+ [cytosol] + Ubiquinol-8 [cytosol] | several | 1.6.5.3 | E2348C_RS12950 and E2348C_RS12955 and E2348C_RS12960 and E2348C_RS12965 and E2348C_RS12970 and E2348C_RS12975 and E2348C_RS12980 and E2348C_RS12985 and E2348C_RS12990 and E2348C_RS12995 and E2348C_RS13000 and E2348C_RS13005 and E2348C_RS13010 | -
NADPHQR2: NADPH Quinone Reductase (Ubiquinone-8) | H+ + NADPH + Ubiquinone-8 => NADP+ + Ubiquinol-8 | cytosol | - | E2348C_RS17810 | -
NADTRHD: NAD transhydrogenase | NAD+ + NADPH => NADH + NADP+ | cytosol | 1.6.1.3, 1.6.1.2, 1.6.1.1 | E2348C_RS22965 or (E2348C_RS09030 and E2348C_RS09035) | -
NO3R1pp: Nitrate reductase (Ubiquinol-8) (periplasm) | 2 H+ [cytosol] + Nitrate [cytosol] + Ubiquinol-8 [cytosol] => H2O [cytosol] + 2 H+ [periplasm] + Nitrite [cytosol] + Ubiquinone-8 [cytosol] | several | - | (E2348C_RS08560 and E2348C_RS08565 and E2348C_RS07180 and E2348C_RS07175) or (E2348C_RS07175 and E2348C_RS07180 and E2348C_RS07185 and E2348C_RS07190) | -
NTRIR2x: Nitrite Reductase (NADH) | 5 H+ + 3 NADH + Nitrite => 2 H2O + 3 NAD+ + Ammonium | cytosol | 1.7.1.4, 1.7.1.15 | E2348C_RS19410 and nirD [E2348C_RS19415] | -
PPK: Polyphosphate kinase | ATP + Phosphate <=> ADP + Diphosphate | cytosol | - | E2348C_RS14605 | -
PPK2: Polyphosphate kinase | ATP + Diphosphate <=> ADP + Inorganic triphosphate | cytosol | - | E2348C_RS14605 | -
QMO2: Quinol monooxygenase (Ubiquinol-8) | 2 O2 + Ubiquinol-8 => 2 H+ + 2 Superoxide anion + Ubiquinone-8 | cytosol | - | E2348C_RS17815 | -
THD2pp: NAD(P) transhydrogenase (periplasm) | 2 H+ [periplasm] + NADH [cytosol] + NADP+ [cytosol] => 2 H+ [cytosol] + NAD+ [cytosol] + NADPH [cytosol] | several | 1.6.1.1 | E2348C_RS09030 and E2348C_RS09035 | -
SUCDi: Succinate dehydrogenase (irreversible) | Ubiquinone-8 + Succinate => Fumarate + Ubiquinol-8 | cytosol | - | sdhC [E2348C_RS03190] and E2348C_RS03195 and E2348C_RS03200 and E2348C_RS03205 | -
TRDR: Thioredoxin reductase (NADPH) | H+ + NADPH + Oxidized thioredoxin => NADP+ + Reduced thioredoxin | cytosol | 1.8.1.9, 1.6.4.5 | (E2348C_RS21890 and E2348C_RS04705) or (E2348C_RS04705 and E2348C_RS15320) | -
HYD3pp: Hydrogenase (Demethylmenaquinone-8: 2 protons) (periplasm) | 2-Demethylmenaquinone 8 [cytosol] + Hydrogen [cytosol] + 2 H+ [cytosol] => 2-Demethylmenaquinol 8 [cytosol] + 2 H+ [periplasm] | several | 1.18.99.1 | (E2348C_RS05090 and E2348C_RS05095 and E2348C_RS05100) or (E2348C_RS17605 and E2348C_RS17610 and E2348C_RS17615 and E2348C_RS17620) | -
TMAOR2pp: Trimethylamine N-oxide reductase (demethylmenaquinol 8) (periplasm) | 2-Demethylmenaquinol 8 [cytosol] + H+ [periplasm] + Trimethylamine N-oxide [periplasm] => 2-Demethylmenaquinone 8 [cytosol] + H2O [periplasm] + Trimethylamine [periplasm] | several | - | E2348C_RS05545 and E2348C_RS05550 | -
G3PD7: Glycerol-3-phosphate dehydrogenase (demethylmenaquinone-8) | 2-Demethylmenaquinone 8 + Glycerol 3-phosphate => 2-Demethylmenaquinol 8 + Dihydroxyacetone phosphate | cytosol | 1.1.99.5 | E2348C_RS12785 and E2348C_RS12790 and E2348C_RS12795 | -
NADH9: NADH dehydrogenase (demethylmenaquinone-8 & 0 protons) | 2-Demethylmenaquinone 8 + H+ + NADH => 2-Demethylmenaquinol 8 + NAD+ | cytosol | - | E2348C_RS06400 | -
NADH18pp: NADH dehydrogenase (demethylmenaquinone-8 & 3 protons) (periplasm) | 2-Demethylmenaquinone 8 [cytosol] + 4 H+ [cytosol] + NADH [cytosol] => 2-Demethylmenaquinol 8 [cytosol] + 3 H+ [periplasm] + NAD+ [cytosol] | several | 1.6.5.3 | E2348C_RS12950 and E2348C_RS12955 and E2348C_RS12960 and E2348C_RS12965 and E2348C_RS12970 and E2348C_RS12975 and E2348C_RS12980 and E2348C_RS12985 and E2348C_RS12990 and E2348C_RS12995 and E2348C_RS13000 and E2348C_RS13005 and E2348C_RS13010 | -
NADPHQR4: NADPH Quinone Reductase (2-Demethylmenaquinone-8) | 2-Demethylmenaquinone 8 + H+ + NADPH => 2-Demethylmenaquinol 8 + NADP+ | cytosol | - | E2348C_RS17810 | -
CYTBD2pp: Cytochrome oxidase bd (menaquinol-8: 2 protons) (periplasm) | 2 H+ [cytosol] + Menaquinol 8 [cytosol] + 0.5 O2 [cytosol] => H2O [cytosol] + 2 H+ [periplasm] + Menaquinone 8 [cytosol] | several | - | E2348C_RS05120 and E2348C_RS05125 | -
FDH5pp: Formate Dehydrogenase (menaquinone-8) (periplasm) | Formate [periplasm] + 2 H+ [cytosol] + Menaquinone 8 [cytosol] => CO2 [periplasm] + H+ [periplasm] + Menaquinol 8 [cytosol] | several | - | (E2348C_RS08595 and E2348C_RS08600 and E2348C_RS08605) or (E2348C_RS22535 and E2348C_RS22540 and E2348C_RS08595) | -
DMSOR1: Dimethyl sulfoxide reductase (Menaquinol 8) | Dimethyl sulfoxide + Menaquinol 8 => Dimethyl sulfide + H2O + Menaquinone 8 | cytosol | - | E2348C_RS08950 and E2348C_167 and E2348C_RS08960 and E2348C_RS08965 | -
G3PD6: Glycerol-3-phosphate dehydrogenase (menaquinone-8) | Glycerol 3-phosphate + Menaquinone 8 => Dihydroxyacetone phosphate + Menaquinol 8 | cytosol | - | E2348C_RS12785 and E2348C_RS12790 and E2348C_RS12795 | -
NO3R2pp: Nitrate reductase (Menaquinol-8) (periplasm) | 2 H+ [cytosol] + Menaquinol 8 [cytosol] + Nitrate [cytosol] => H2O [cytosol] + 2 H+ [periplasm] + Menaquinone 8 [cytosol] + Nitrite [cytosol] | several | - | (E2348C_RS08560 and E2348C_RS08565 and E2348C_RS07180 and E2348C_RS07175) or (E2348C_RS07175 and E2348C_RS07180 and E2348C_RS07185 and E2348C_RS07190) | -
HYD2pp: Hydrogenase (menaquinone8: 2 protons) (periplasm) | Hydrogen [cytosol] + 2 H+ [cytosol] + Menaquinone 8 [cytosol] => 2 H+ [periplasm] + Menaquinol 8 [cytosol] | several | - | (E2348C_RS05090 and E2348C_RS05095 and E2348C_RS05100) or (E2348C_RS17605 and E2348C_RS17610 and E2348C_RS17615 and E2348C_RS17620) | -
QMO3: Quinol monooxygenase (menaquinol 8) | Menaquinol 8 + 2 O2 => 2 H+ + Menaquinone 8 + 2 Superoxide anion | cytosol | - | E2348C_RS17815 | -
L_LACD3: L-Lactate dehydrogenase (menaquinone) | L-Lactate + Menaquinone 8 => Menaquinol 8 + Pyruvate | cytosol | 1.1.2.3 | lldD [E2348C_RS20680] or (E2348C_RS01410 and E2348C_RS01415 and E2348C_RS01420) | -
TMAOR1: Trimethylamine N-oxide reductase (menaquinol 8) | H+ + Menaquinol 8 + Trimethylamine N-oxide => H2O + Menaquinone 8 + Trimethylamine | cytosol | - | E2348C_RS08950 and E2348C_RS08955 and E2348C_RS08960 and E2348C_RS08965 | -
NADH10: NADH dehydrogenase (menaquinone-8 & 0 protons) | H+ + Menaquinone 8 + NADH => Menaquinol 8 + NAD+ | cytosol | - | E2348C_RS06400 | -
TMAOR1pp: Trimethylamine N-oxide reductase (menaquinol 8) (periplasm) | H+ [periplasm] + Menaquinol 8 [cytosol] + Trimethylamine N-oxide [periplasm] => H2O [periplasm] + Menaquinone 8 [cytosol] + Trimethylamine [periplasm] | several | - | E2348C_RS05545 and E2348C_RS05550 | -
NADH17pp: NADH dehydrogenase (menaquinone-8 & 3 protons) (periplasm) | 4 H+ [cytosol] + Menaquinone 8 [cytosol] + NADH [cytosol] => 3 H+ [periplasm] + Menaquinol 8 [cytosol] + NAD+ [cytosol] | several | 1.6.5.3 | E2348C_RS12950 and E2348C_RS12955 and E2348C_RS12960 and E2348C_RS12965 and E2348C_RS12970 and E2348C_RS12975 and E2348C_RS12980 and E2348C_RS12985 and E2348C_RS12990 and E2348C_RS12995 and E2348C_RS13000 and E2348C_RS13005 and E2348C_RS13010 | -
DMSOR1pp: Dimethyl sulfoxide reductase (Menaquinol 8) (periplasm) | Dimethyl sulfoxide [periplasm] + Menaquinol 8 [cytosol] => Dimethyl sulfide [periplasm] + H2O [periplasm] + Menaquinone 8 [cytosol] | several | - | - | -
NADPHQR3: NADPH Quinone Reductase (Menaquinone-8) | H+ + Menaquinone 8 + NADPH => Menaquinol 8 + NADP+ | cytosol | - | E2348C_RS17810 | -

Genes: E2348C_RS05090, E2348C_RS05095, E2348C_RS05100, E2348C_RS17605, E2348C_RS17610, E2348C_RS17615, E2348C_RS17620, E2348C_RS21685, E2348C_RS21690, E2348C_RS21695, atpC, E2348C_RS21665, E2348C_RS21670, E2348C_RS21675, E2348C_RS21680, E2348C_RS21700, E2348C_RS00200, E2348C_RS05120, E2348C_RS05125, E2348C_RS00205, E2348C_RS00195, E2348C_RS01910, E2348C_RS01915, E2348C_RS01920, E2348C_RS01925, E2348C_RS03270, E2348C_RS03275, E2348C_RS08950, E2348C_167, E2348C_RS08960, E2348C_RS08965, E2348C_RS08595, E2348C_RS08600, E2348C_RS08605, E2348C_RS22535, E2348C_RS22540, E2348C_RS12785, E2348C_RS12790, E2348C_RS12795, E2348C_RS00655, E2348C_RS04220, E2348C_RS19695, E2348C_RS16015, E2348C_RS16020, hycE, hycD, E2348C_RS16035, E2348C_RS16040, lldD, E2348C_RS01410, E2348C_RS01415, E2348C_RS01420, E2348C_RS12200, E2348C_RS06400, E2348C_RS12950, E2348C_RS12955, E2348C_RS12960, E2348C_RS12965, E2348C_RS12970, E2348C_RS12975, E2348C_RS12980, E2348C_RS12985, E2348C_RS12990, E2348C_RS12995, E2348C_RS13000, E2348C_RS13005, E2348C_RS13010, E2348C_RS17810, E2348C_RS22965, E2348C_RS09030, E2348C_RS09035, E2348C_RS08560, E2348C_RS08565, E2348C_RS07180, E2348C_RS07175, E2348C_RS07185, E2348C_RS07190, E2348C_RS19410, nirD, E2348C_RS04615, E2348C_RS14605, E2348C_RS17815, sdhC, E2348C_RS03195, E2348C_RS03200, E2348C_RS03205, E2348C_RS08955, E2348C_RS05545, E2348C_RS05550, E2348C_RS21890, E2348C_RS04705, E2348C_RS15320